KLF5 and p53 comprise an incoherent feed-forward loop directing cell-fate decisions following stress.
Source: Biofactoid, through Pathway Commons. Organism: Homo sapiens.
The pairs below are inferred automatically from reactions and complexes. Any citations are for those, not for the pair itself.

Network:
KLF5 controls expression of TP53.

Genes (2): KLF5, TP53